Reactive Oxygen Species (ROS) and Antioxidants as Immunomodulators in Exercise: Implications for Heme Oxygenase and Bilirubin
Reactive Oxygen Species (ROS) and Antioxidants as Immunomodulators in Exercise: Implications for Heme Oxygenase and Bilirubin. David Travis Thomas, et al. Antioxidants (Basel). 2022 Feb;11(2):179. PMC8868548, F4

The heme oxygenase pathway signaling during exercise. Exercising (aerobic) raises plasma bilirubin levels by (1) suppression of the glucuronyl transferase enzyme UGT1A1 that conjugates bilirubin for removal from blood, and (2) activation of the heme oxygenase pathway (HO-1-BVRA-PPARα). The increased bilirubin combats reactive oxygen species (ROS) and ROS-induced inflammation and DNA damage. The bilirubin also activates the nuclear receptor transcription factor, PPARα, to reduce adiposity. Created with BioRender.com (accessed on 9 December 2021).
